Candidate Homo sapiens genes, from OCR of the figure and alias matching: CXCL2, CXCL6, CXCL1, CXCL10, CXCL3, CXCL8, NFKB2, RELA, RELB, NFKB1, CXCL13, PIK3CB, PIK3CD, PIK3CG, PIK3R3, PIK3R6, CXCL11, CXCL5, AKT1, AKT3, AKT2, CXCL9, PF4, PPBP, CXCL14, REL, PIK3CA, CXCL12, NOS3, PIK3R4, PIK3R5

Caption: Schematic representation of insulin resistance-mediated mechanisms in LECs. Under normal physiologic conditions, insulin stimulates eNOS phosphorylation via PI3K/Akt signaling that regulates NO production. LEC junctions are well regulated via adherens junctions in the normal state, thus maintaining lymphatic function. However, the onset of insulin resistance impairs the PI3K/Akt/eNOS pathway, diminishing NO production, and impairs mitochondrial function in LECs. These mechanisms further disrupt the endothelial membrane integrity by disrupting the adherens junction and thus increase LEC permeability and activate proinflammatory signaling, together leading to impaired lymphatic function.
Paper: Insulin resistance disrupts cell integrity, mitochondrial function and inflammatory signaling in lymphatic endothelium. Yang Lee, et al. Microcirculation. 2018 Oct;25(7):e12492-e12492. PMC6170722, Figure 8
Pathway figure: Insulin resistance-mediated mechanisms in LECs
